MNXR146869: Phosphoprotein phosphohydrolase

Reaction: Phosphoprotein (MNXM3278) + H2O (WATER) = Protein (MNXM733324) + phosphate (MNXM9)
Not balanced or not checked.
Compounds:
- Phosphoprotein (MNXM3278; keggC:C00562)
- H2O (WATER; mnx:WATER), H2O, charge 0, SMILES [H]O[H]
- Protein (MNXM733324; seedM:cpd11463)
- phosphate (MNXM9; chebi:43474), HO4P, charge -2, SMILES [H]OP(=O)([O-])[O-]
EC numbers: 3.1.3.16 (protein-serine/threonine phosphatase)

The same reaction in each source database:
- ModelSEED rxn05782 (Phosphoprotein phosphohydrolase; R00164): H2O + Phosphoprotein = Phosphate + Protein
